PTPRA (Homo sapiens): relations recorded in PhosphoSitePlus

PTPRA has its phosphorylation controlled by PRKCD [PMID 11676480, 11923305, 23532252]; SRC [PMID 8670803, 10623581, 10698938, 11689444, 16505154, 16507567 and 1 more].
PTPRA has its state changed by SRC [PMID 7529876, 8670803, 10623581, 10698938, 11689444, 12387730 and 3 more].